C1b-C1c:*-C5a:C6a+N1a-C6a+N1a
KEGG reaction class RC00394 (atom-type changes at the reaction centre, the different atoms and the matched atoms)

Substrate-product pairs:
Glycine / L-2-Amino-3-oxobutanoic acid

Reactions:
Acetyl-CoA + Glycine <=> CoA + L-2-Amino-3-oxobutanoic acid (R00371)

Pathways:
Glycine, serine and threonine metabolism (rn00260)
Metabolic pathways (rn01100)

Orthologs:
glycine C-acetyltransferase [EC:2.3.1.29] (K00639)
